Ortholog: spore germination protein PE
KEGG ortholog K06303
Symbol: gerPE

[Genes in model organisms]
Bacillus subtilis subsp. subtilis 168: gerPE
